MNXR191297: 1-(1-Alkenyl)-sn-glycero-3-phosphoethanolamine ethanolaminehydrolase

Reaction: 1-(1-Alkenyl)-sn-glycero-3-phosphate + ethanolamine = 1-(1-Alkenyl)-sn-glycero-3-phosphoethanolamine + H2O
Not balanced or not checked.
Compounds:
- 1-(1-Alkenyl)-sn-glycero-3-phosphate (MNXM1107815; seedM:cpd14505), C5H8O6P*, charge -2, SMILES [*]/C=C\OC[C@@H](O)COP(=O)([O-])[O-]
- ethanolamine (MNXM218; chebi:57603), C2H8NO, charge 1, SMILES [NH3+]CCO
- 1-(1-Alkenyl)-sn-glycero-3-phosphoethanolamine (MNXM730299; keggC:C04635), C7H15NO6P*, charge 0, SMILES [*]/C=C\OC[C@@H](O)COP(=O)(O)OCCN
- H2O (WATER; mnx:WATER), H2O, charge 0, SMILES [H]O[H]
EC numbers: 3.1.4.39 (alkylglycerophosphoethanolamine phosphodiesterase)

The same reaction in each source database:
- ModelSEED rxn07265 (1-(1-Alkenyl)-sn-glycero-3-phosphoethanolamine ethanolaminehydrolase; R07388): H2O + 1-Alkenylglycerophosphoethanolamine = H+ + Aminoethanol + 1-(1-Alkenyl)-sn-glycero-3-phosphate
